Reaction: 3'-Phosphoadenylyl sulfate + Digalactosylceramide <-> Adenosine 3',5'-bisphosphate + Digalactosylceramidesulfate (SABIO-RK)